Organism: Vibrio mimicus

Sub-pathway: L-threonine from L-aspartate
Step 2 of 5: Aspartate-semialdehyde dehydrogenase, gene asd, UniProt Q60080, EC 1.2.1.11
  L-aspartate 4-semialdehyde + phosphate + NADP(+) = 4-phospho-L-aspartate + NADPH + H(+) [RHEA:24284]

Pathway: L-threonine biosynthesis (amino-acid biosynthesis) in Vibrio mimicus.
